Pathway figure: Signaling via MALT1 downstream of various receptors and CARMA/CARD proteins
Paper: Holding All the CARDs: How MALT1 Controls CARMA/CARD-Dependent Signaling. Mélanie Juilland, et al. Front Immunol. 2018;9:1927. PMC6125328, F1
Text mining of the figure suggests these Homo sapiens genes: BCR, OSCAR, SRC, SYK, CARD9, BCL10, MALT1, CYLD, CA1

Caption: Signaling via MALT1 downstream of various receptors and CARMA/CARD proteins. CBM complexes composed of MALT1, BCL10 and the indicated CARMA/CARD proteins are formed downstream of receptors containing immunoreceptor tyrosine-based activation motifs (ITAMs), G-protein-coupled receptors (GPCRs) or receptor tyrosine kinases (RTKs). Once formed, the CBM complex activates downstream signaling events via the scaffold and protease function of MALT1. The CBM complex of T and B cells is best characterized, while CBM complexes in other cellular contexts are less well studied. Open questions that remain to be addressed are annotated with a red question mark. Deregulated activation of the pathway results in different diseases, as summarized in the lower panel of the figure. BCR, B cell receptor; DC, dendritic cell; EGFR, epidermal growth factor receptor; FcR, Fc receptor; Mφ, macrophage; MC, myeloid cell; NK, natural killer; OSCAR, osteoclast associated receptor; PKC, protein kinase C; TCR, T cell receptor; TREM-1, triggering expression by myeloid cells 1; RA, rheumatoid arthritis.
